Relations of Homo sapiens SPATA9 in Comparative Toxicogenomics Database, through Pathway Commons
Pathway Commons computed the links between genes from records about chemicals. Many just mean that two genes share a chemical or a treatment in the cited papers.

SPATA9 is affected by 8-Br-cAMP [PMID 22079614]; CGP 52608 [PMID 28238834].
SPATA9 is in a complex with RORA.